RHEA:31315: glucosyl-3-phosphoglycerate synthase

Enzyme classification: EC 2.4.1.266, glucosyl-3-phosphoglycerate synthase
Equation: GDP-D-glucose + (2R)-3-phosphoglycerate = (2R)-2-O-(alpha-D-glucopyranosyl)-3-phospho-glycerate + GDP + H(+)
Left side:
- GDP-D-glucose [GDP-D-glucose(2−)]: CHEBI:58127; formula C16H23N5O16P2, charge -2; SMILES Nc1nc2c(ncn2[C@@H]2O[C@H](COP(=O)([O-])OP(=O)([O-])OC3O[C@H](CO)[C@@H](O)[C@H](O)[C@H]3O)[C@@H](O)[C@H]2O)c(=O)[nH]1
- (2R)-3-phosphoglycerate [3-phosphonato-D-glycerate(3−)]: CHEBI:58272; formula C3H4O7P, charge -3; SMILES O=C([O-])[C@H](O)COP(=O)([O-])[O-]
Right side:
- (2R)-2-O-(alpha-D-glucopyranosyl)-3-phospho-glycerate [2-O-(α-D-glucopyranosyl)-3-O-phosphonato-D-glycerate(3−)]: CHEBI:62600; formula C9H14O12P, charge -3; SMILES O=C([O-])[C@@H](COP(=O)([O-])[O-])O[C@H]1O[C@H](CO)[C@@H](O)[C@H](O)[C@H]1O
- GDP [GDP(3−)]: CHEBI:58189; formula C10H12N5O11P2, charge -3; SMILES Nc1nc2c(ncn2[C@@H]2O[C@H](COP(=O)([O-])OP(=O)([O-])[O-])[C@@H](O)[C@H]2O)c(=O)[nH]1
- H(+) [hydron]: CHEBI:15378; formula H, charge 1; SMILES [H+]
Reaction SMILES (left to right): NC1=NC2=C(/N=C\N2[C@@H]2O[C@H](COP(=O)([O-])OP(=O)([O-])OC3O[C@H](CO)[C@@H](O)[C@H](O)[C@H]3O)[C@@H](O)[C@H]2O)C(=O)N1.O=C([O-])[C@H](O)COP(=O)([O-])[O-]>>O=C([O-])[C@@H](COP(=O)([O-])[O-])O[C@H]1O[C@H](CO)[C@@H](O)[C@H](O)[C@H]1O.NC1=NC2=C(N=CN2[C@@H]2O[C@H](COP(=O)([O-])OP(=O)([O-])[O-])[C@@H](O)[C@H]2O)C(=O)N1.[H+]
Status: approved, chemically balanced.
Cross-references: MetaCyc RXN-12038
Specific form of: an NDP-alpha-D-glucose + (2R)-3-phosphoglycerate = (2R)-2-O-(alpha-D-glucopyranosyl)-3-phospho-glycerate + a ribonucleoside 5'-diphosphate + H(+) (RHEA:47244)

Enzymes curated in Swiss-Prot (3 proteins, 3 organisms):
- Mycobacterium bovis (strain ATCC BAA-935 / AF2122/97): gpgS, Glucosyl-3-phosphoglycerate synthase (Q7U0E1; physiological direction left-to-right; experimental; PMID:18221489)
- Mycolicibacterium paratuberculosis (strain ATCC BAA-968 / K-10) (Mycobacterium paratuberculosis): MAP_2569c, Glucosyl-3-phosphoglycerate synthase (Q73WU1; physiological direction left-to-right; experimental; PMID:18667419)
- Mycolicibacterium smegmatis (strain ATCC 700084 / mc(2)155) (Mycobacterium smegmatis): gpgS, Glucosyl-3-phosphoglycerate synthase (A0R2E6; physiological direction left-to-right; experimental; PMID:18221489)

Literature: PMID:6428406, PMID:18221489
